Reaction: uridine(38/39/40) in tRNA (MNXM1089891) = pseudouridine(38/39/40) in tRNA (MNXM1089892)
Not balanced or not checked.
Compounds:
- uridine(38/39/40) in tRNA (MNXM1089891; rheaG:10085)
- pseudouridine(38/39/40) in tRNA (MNXM1089892; rheaG:10087)

The same reaction in each source database:
- Rhea: uridine(38/39/40) in tRNA = pseudouridine(38/39/40) in tRNA

Names: tRNA pseudouridine(38-40) synthase
EC numbers: 5.4.99.12 (tRNA pseudouridine(38-40) synthase)
Source identifiers: Rhea 22376
MetaNetX MNXR166205
